Left side:
- 1-O-hexadecyl-2-amino-sn-glycerol [1-hexadecyl-2-ammonio-2-deoxy-sn-glycerol]: CHEBI:77786; formula C19H42NO2, charge 1; SMILES CCCCCCCCCCCCCCCCOC[C@@H]([NH3+])CO
- ATP [ATP(4−)]: CHEBI:30616; formula C10H12N5O13P3, charge -4; SMILES Nc1ncnc2c1ncn2[C@@H]1O[C@H](COP(=O)([O-])OP(=O)([O-])OP(=O)([O-])[O-])[C@@H](O)[C@H]1O
Right side:
- 1-O-hexadecyl-2-desoxy-2-amino-sn-glycero-3-phosphate [1-O-palmityl-2-desoxy-2-amino-sn-glycero-3-phosphate(1−)]: CHEBI:77787; formula C19H41NO5P, charge -1; SMILES CCCCCCCCCCCCCCCCOC[C@@H]([NH3+])COP(=O)([O-])[O-]
- ADP [ADP(3−)]: CHEBI:456216; formula C10H12N5O10P2, charge -3; SMILES Nc1ncnc2c1ncn2[C@@H]1O[C@H](COP(=O)([O-])OP(=O)([O-])[O-])[C@@H](O)[C@H]1O
- H(+) [hydron]: CHEBI:15378; formula H, charge 1; SMILES [H+]
Reaction SMILES (left to right): CCCCCCCCCCCCCCCCOC[C@@H]([NH3+])CO.NC1=NC=NC2=C1N=CN2[C@@H]1O[C@H](COP(=O)([O-])OP(=O)([O-])OP(=O)([O-])[O-])[C@@H](O)[C@H]1O>>CCCCCCCCCCCCCCCCOC[C@@H]([NH3+])COP(=O)([O-])[O-].NC1=NC=NC2=C1N=CN2[C@@H]1O[C@H](COP(=O)([O-])OP(=O)([O-])[O-])[C@@H](O)[C@H]1O.[H+]
Status: approved, chemically balanced.

Enzymes curated in Swiss-Prot (3 proteins, 3 organisms):
- Homo sapiens (Human): SPHK1, Sphingosine kinase 1 (Q9NYA1; physiological direction left-to-right; experimental; PMID:11923095)
- Mus musculus (Mouse): Sphk1, Sphingosine kinase 1 (Q8CI15; by similarity)
- Rattus norvegicus (Rat): Sphk1, Sphingosine kinase 1 (Q91V26; by similarity)

Literature: PMID:11923095

These participants make up RHEA:41163: 1-O-hexadecyl-2-amino-sn-glycerol + ATP = 1-O-hexadecyl-2-desoxy-2-amino-sn-glycero-3-phosphate + ADP + H(+)
